MAP kinase cascade promotes proliferation within melanoma cells
Fibroblasts keep melanoma safe from harm. Kurt I Anderson. Intravital. 2015 May-Aug;4(2):e1074788. PMC5312714, Figure 1

The MAP kinase cascade promotes proliferation within melanoma cells. PLX4720 inhibits signaling from B-RAF, but paradoxically activates production of extra-cellular matrix (especially fibronectin) in melanoma-associated fibroblasts. This leads to re-activation of the MAP kinase pathway in melanoma cells downstream of RAF via activation of β1 integrin. The activity of Erk, the terminal kinase of the pathway, is read out using the FRET reporter EKAREV.
